The Ca2+-activated K+ Channel Auxiliary Subunit Slowpoke-β (Sloβ) Family (TC 8.A.14)
============================================================

Transporter Classification Database family. Class 8: Accessory Factors Involved in Transport; subclass 8.A: Auxiliary transport proteins.

The Sloβ (slowpoke, subunit β) family is a relatively small family of vertebrate homologues. The principal subunit (α) is the large conductance Ca2+-activated BK K+ channel (TC #1.A.1.3.1), which requires both Ca2+ and voltage for opening. Sloβ possesses 2 TMSs in its N- and C-termini, bearing phosphorylation sites in the cytoplasm. The extracellular loop is glycosylated. The Sloβ subunit regulates sensitivity to voltage and Ca2+. It may enhance Ca2+ sensitivity by altering the conformation and movements of the voltage sensor. A similar function of the beta2 subunit may be governed by a distinct mechanism (Yang et al., 2008).

Regulation of voltage-activated K+ channel gating by transmembrane β-subunits has been reviewed (Sun et al., 2012). The beta2 subunit of BKCa modulates the apparent Ca2+/voltage sensitivity as well as the pharmacological and kinetic properties of the channel. In addition, the N terminus of the beta2 subunit acts as an inactivating particle that produces a relatively fast inactivation of the ionic conductance. Thus, the beta2 subunit of BKCa channels facilitates channel activation by changing the voltage sensor equilibrium, and this is followed by beta(2)-induced inactivation (Savalli et al. 2007).

Coded by a single gene (Slo1, KCM) BK channels are activated by depolarizing potentials and by a rise in intracellular Ca2+ concentration. They are large conductance voltage- and Ca2+-activated K+ channel tetramers characterized by a pore-forming alpha subunit containing seven transmembrane segments (instead of the six found in voltage-dependent K+ channels) and a large C-terminus composed of two K+ conductance regulatory domains (RCK domains), where the Ca2+-binding sites reside. BK channels are associated with accessory beta subunits, and four beta subunits are known (beta1, beta2, beta3, and beta4). Despite the fact that they all share the same topology, each beta subunit has a specific tissue distribution, modifies channel kinetics distinctively, exhibits different pharmacological properties and has different Ca2+ sensitivities (Torres et al. 2014).

Beta1 plays an important role in the modulation of arterial tone and blood pressure by vascular smooth muscle cells (SMCs). 17beta-estradiol (E2) increases the BK channel open probability (Po) in SMCs, through a beta1 subunit- dependent modulatory effect. Granados et al. 2019 identified a cluster of hydrophobic residues in the second TMS of beta1, including the residues W163 and F166, as the binding site for E2. The increase in Po induced by E2 is associated with stabilization of the voltage sensor in its active configuration and an increase in the coupling between voltage sensor activation and pore opening (Granados et al. 2019).

The transport reaction catalyzed by the BK channel αβ complex is:

K+ (in) K+ (out)